Organism: Homo sapiens
Source: DisGeNet, disease

Members (2):
1. CASR, GNA11

Category: Autosomal dominant hypocalcemia